# YihL regulon

Organism: Escherichia coli str. K-12 substr. MG1655
Source: RegPrecise 3
Regulator type: Transcription factor
Size: 3 genes in 1 operons
Method: comparative genomics reconstruction; positions are relative to the first gene's start codon

Regulated operons:
- yihL-yihM-yihN. Site: ATCTGGTTTAAACCAAAA at -28 (score 6.6). Genes: yihL (b3872): Transcriptional regulator, GntR family; yihM (b3873): Predicted sugar phosphate isomerase; yihN (b3874): Major facilitator superfamily transporter.

Regulator family: GntR/Others
Regulator locus tag: b3872
Regulog: YihL - Enterobacteriales
